Regulon: UPC2 regulon
Organism: Saccharomyces cerevisiae S288c
Source: YEASTRACT+
Targets: 418 genes: 37 with DNA binding evidence, 383 with expression evidence, 2 with both
Sign: positive means that the factor raises the gene's expression
Systematic name: YDR213W
Product: Upc2p

EMSA (direct evidence; Vik 2001, PMID 11533229). Strain W303-1a. Condition: In vitro; interaction between DNA probes containing sequences from the ERG2 promoter and a truncated Ecm22p(1-497) protein. Genes bound (1):
ERG2

Chip-on-chip (direct evidence; Harbison 2004, PMID 15343339). Strain S288c. Genes bound (1):
YDR210C-D

Chip-on-chip (direct evidence; Harbison 2004, PMID 15343339). Strain S288c. Condition: YPD medium; mid-log phase. Genes bound (36):
CMD1, ALG1, IFA38, SGF29, ILV6, STP22, CWH36, YCL002C, CDC10, YCP4, CIT2, YCR006C, SAT4, PGK1, YDL094C, SRP14, CSN9, NVJ3, MRX10, VPS74, FRQ1, YFH7, ATG7, MNT3, EMC2,
BIR1, AIM25, HRT3, MRPL10, ESF2, TRS33, YOR365C, SCP1, YPL113C, YER138C, YDR210C-D

Northern blot - wt vs TF mutant (indirect evidence; Abramova 2001, PMID 11238402). Strain FY24. Condition: Exponential-phase cells grown in YPD medium under nitrogen environment (anaerobiosis). Genes positively regulated (8):
PAU24, TIR1, TIR3, DAN1, DAN4, PAU23, TIR4, TIR2

Northern blot - wt vs TF mutant (indirect evidence; Abramova 2001, PMID 11238402). Strain FY23. Condition: Cells grown in SD-trp medium under aerobic conditions. Genes positively regulated (3):
DAN1, DAN4, TIR4

lacZ - wt vs TF mutant (indirect evidence; Abramova 2001, PMID 11238402). Strain FY23. Condition: Cells grown to late log phase in SD-trp medium under aerobic conditions. Genes positively regulated (1):
DAN1

Northern blot - wt vs TF overexpression (indirect evidence; Abramova 2001, PMID 11238402). Strain FY23. Condition: Cells grown in SD-ura-raffinose-galactose medium under aerobic conditions. Genes positively regulated (1):
DAN1

Northern blot - wt vs TF mutant (indirect evidence; Abramova 2001, PMID 11238402). Strain FY23. Condition: Cells grown in SD-trp medium under nitrogen environment (anaerobiosis). Genes positively regulated (1):
DAN4

Northern blot - wt vs TF mutant (indirect evidence; Abramova 2001, PMID 11292809). Strain S288c. Condition: cold shock. Genes positively regulated (2):
TIR1, TIR4

Northern blot - wt vs TF mutant (indirect evidence; Abramova 2001, PMID 11292809). Strain S288c. Condition: YPD medium; mid-log phase. Genes negatively regulated (1):
CWP2

lacZ - wt vs TF mutant (indirect evidence; Vik 2001, PMID 11533229). Strain W303-1a. Condition: Cells grown in minimal medium (16 h) with 40 microg/mL lovastatin. Genes positively regulated (1):
ERG3

lacZ - wt vs TF mutant (indirect evidence; Vik 2001, PMID 11533229). Strain W303-1a. Condition: Cells grown in minimal medium (16 h) with or without 40 microg/mL lovastatin. Genes positively regulated (2):
ERG3, ERG2

Northern blot - wt vs TF mutant (indirect evidence; Vik 2001, PMID 11533229). Strain W303-1a. Condition: Cells grown in minimal medium (16 h) with 40 microg/mL lovastatin. Genes positively regulated (1):
ERG2

Northern blot - wt vs TF mutant (indirect evidence; Vik 2001, PMID 11533229). Strain W303-1a. Condition: Cells grown in minimal medium (16 h) with or without 40 microg/mL lovastatin. Genes positively regulated (1):
ERG2

lacZ - wt vs TF mutant (indirect evidence; Vik 2001, PMID 11533229). Strain W303-1a. Condition: Cells grown in minimal medium (16 h) with 40 microg/mL lovastatin; lacZ regulated only by the sterol regulatory element (SRE) of ERG2. Genes positively regulated (1):
ERG2

Northern blot - wt vs TF mutant (indirect evidence; Akache 2002, PMID 11943786). Strain S288c. Condition: Exponential-phase cells cultivated in SC medium. Genes positively regulated (1):
PDR5

Northern blot - wt vs TF mutant (indirect evidence; Wilcox 2002, PMID 12077145). Strain W303-1A. Condition: Cells grown aerobically to mid-log phase in YPD medium. Genes positively regulated (8):
PAU24, UPC2, PDR11, DAN1, DAN4, TIR4, AUS1, HES1

Microarray analysis - wt vs TF mutant (indirect evidence; Wilcox 2002, PMID 12077145). Strain W303-1A. Condition: Cells grown aerobically in YPD medium to exponential phase. Genes negatively regulated (6):
MAM33, RSM26, CDC42, GCD7, AIM34, CTR1

lacZ - wt vs TF mutant (indirect evidence; Ter Linde 2003, PMID 12673627). Strain S288c. Condition: Anaerobiosis. Genes positively regulated (1):
YML083C

lacZ - wt vs TF mutant (indirect evidence; Davies 2005, PMID 16055745). Strain JRY7179. Condition: Complete synthetic medium (CSM; 0.67%Difco yeast nitrogen base without amino acids, complete supplemental mixture minus appropriate amino acids) containing 2% glucose; mid-log phase. Genes positively regulated (2):
ERG3, ECM22

lacZ - wt vs TF mutant (indirect evidence; Davies 2005, PMID 16055745). Strain JRY7179. Condition: Complete synthetic medium (CSM; 0.67%Difco yeast nitrogen base without amino acids, complete supplemental mixture minus appropriate amino acids) containing 2% glucose; mid-log phase. Genes negatively regulated (1):
ERG2

BETA-galactosidase (WT vs TF mutant) (indirect evidence; Davies 2005, PMID 16055745). Strain JRY7179. Condition: Complete synthetic medium (CSM; 0.67%Difco yeast nitrogen base without amino acids, complete supplemental mixture minus appropriate amino acids) containing 2% glucose; mid-log phase. Genes positively regulated (1):
ERG2

RT-PCR - wt vs TF mutant (indirect evidence; Davies 2006, PMID 16783004). Strain W303. Condition: Cells were grown aerobically in complete synthetic medium containing 2% glucose with ketoconazole. Genes positively regulated (11):
TIR1, COX5B, ANB1, DAN1, DAN4, PAU23, ERG3, ECM22, ERG2, IDI1, ERG10

RT-PCR - wt vs TF mutant (indirect evidence; Davies 2006, PMID 16783004). Strain W303. Condition: Cells were grown in complete synthetic medium containing 2% glucose in tightly capped 50 ml flasks without shaking at 30. (hypoxic conditions). Genes positively regulated (7):
TIR1, ANB1, DAN1, DAN4, PAU23, ECM22, IDI1

RT-PCR - wt vs TF mutant (indirect evidence; Davies 2006, PMID 16783004). Strain W303. Condition: Cells were grown in complete synthetic medium containing 2% glucose in tightly capped 50 ml flasks without shaking at 30. (hypoxic conditions) with hemin. Genes positively regulated (9):
TIR1, ANB1, DAN1, DAN4, PAU23, ERG3, ERG2, IDI1, ERG10

RT-qPCR (WT vs TF mutant) (indirect evidence; Davies 2006, PMID 16783004). Strain W303. Condition: Cells were grown in complete synthetic medium containing 2% glucose in tightly capped 50 ml flasks without shaking at 30. (hypoxic conditions). Genes negatively regulated (1):
TIR1

RT-qPCR (WT vs TF mutant) (indirect evidence; Davies 2006, PMID 16783004). Strain W303. Condition: Cells were grown in complete synthetic medium containing 2% glucose in tightly capped 50 ml flasks without shaking at 30. (hypoxic conditions) with hemin. Genes negatively regulated (6):
TIR1, ANB1, ERG3, ERG2, IDI1, ERG10

RT-PCR - wt vs TF mutant (indirect evidence; Davies 2006, PMID 16783004). Strain W303. Condition: Cells were grown in complete synthetic medium containing 2% glucose in tightly capped 50 ml flasks without shaking at 30. (hypoxic conditions) with hemin. Genes negatively regulated (1):
COX5B

RT-PCR - wt vs TF mutant (indirect evidence; Davies 2006, PMID 16783004). Strain W303. Condition: Cells were grown in complete synthetic medium containing 2% glucose in tightly capped 50 ml flasks without shaking at 30. (hypoxic conditions). Genes negatively regulated (2):
ERG3, ERG2

Northern blot - wt vs TF mutant (indirect evidence; Castro-Prego 2009, PMID 19807692). Strain S288c. Condition: Hypoxia. Genes positively regulated (1):
IXR1

Northern blot - wt vs TF mutant (indirect evidence; Castro-Prego 2009, PMID 19807692). Strain S288c. Condition: YPD medium; mid-log phase. Genes positively regulated (1):
ROX1

Northern blot - wt vs TF overexpression (indirect evidence; Montañés 2011, PMID 21299653). Strain S288c. Condition: 0,4M NaCl. Genes positively regulated (1):
ERG11

Northern blot - wt vs TF overexpression (indirect evidence; Montañés 2011, PMID 21299653). Strain S288c. Condition: YPD medium; mid-log phase. Genes positively regulated (1):
ERG2

lacZ - wt vs TF mutant (indirect evidence; Kołaczkowska 2012, PMID 22129104). Strain S288c. Condition: YPD medium; mid-log phase. Genes positively regulated (1):
RTA1

lacZ - wt vs TF mutant (indirect evidence; Gallo-Ebert 2013, PMID 24163365). Strain S288c. Condition: UPC2 promoter mutant lacking TAAACGA sites, lovastatin (50microg/mL). Genes positively regulated (1):
UPC2

Northern blot - wt vs TF mutant (indirect evidence; Gallo-Ebert 2013, PMID 24163365). Strain S288c. Condition: Cells were grown to exponential phase at 30 .C in synthetic medium. Cells with pRS-ERG25 plasmid that contained (  ) or lacked (  ) all three SRE/AR1 c elements. Genes positively regulated (1):
ERG25

RT-PCR - wt vs TF mutant (indirect evidence; Gallo-Ebert 2013, PMID 24163365). Strain S288c. Condition: UPC2 promoter mutant lacking TAAACGA sites, lovastatin (50microg/mL). Genes positively regulated (1):
ERG1

Northern blot - wt vs TF mutant (indirect evidence; Gallo-Ebert 2013, PMID 24163365). Strain S288c. Condition: Cells were grown to exponential phase at 30 .C in synthetic medium. Cells with pRS-ERG3 plasmid that contained (  ) or lacked (  ) all three SRE/AR1 c elements. Genes positively regulated (1):
ERG3

RT-PCR - wt vs TF mutant (indirect evidence; Yang 2015, PMID 25655993). Strain S288c. Condition: No fluconazole. Genes positively regulated (1):
ERG11

lacZ - wt vs TF mutant (indirect evidence; Yang 2015, PMID 25655993). Strain S288c. Condition: Cells expressing pRS413-ERG2-lacZ and YCplac33-UPC2 plasmids exposed to fluconazole 4ug/mL. Genes positively regulated (1):
ERG2

lacZ - wt vs TF mutant (indirect evidence; Woods 2016, PMID 26448198). Strain S288c. Condition: UPC2 overexpression plasmid (pNEV-N carrying UPC2), medium with 2% galactose and 3% raffinoseinstead of glucose. Genes positively regulated (3):
DST1, FHN1, NPR1

lacZ - wt vs TF mutant (indirect evidence; Woods 2016, PMID 26448198). Strain S288c. Condition: Medium with 2% galactose. Genes positively regulated (3):
ERG11, NCP1, ERG3

lacZ - wt vs TF mutant (indirect evidence; Woods 2016, PMID 26448198). Strain S288c. Condition: Medium with 2% galactose and 3% raffinoseinstead of glucose. Genes positively regulated (1):
FLO11

lacZ - wt vs TF mutant (indirect evidence; Höfken 2017, PMID 28986257). Strain THY612. Condition: wt and DELTAecm22DELTAupc2 cells carrying a PRM1-lacZ plasmid were grown in synthetic complete (SC) medium. Genes positively regulated (1):
PRM1

lacZ - wt vs TF mutant (indirect evidence; Höfken 2017, PMID 28986257). Strain THY612. Condition: wt and DELTAecm22DELTAupc2 cells carrying a PRM1-lacZ plasmid were incubated with 10 mg/ml alpha-factor for 150 min to test response to pheromone. Genes positively regulated (1):
PRM1

lacZ - wt vs TF mutant (indirect evidence; Höfken 2017, PMID 28986257). Strain THY612. Condition: wt and DELTAecm22DELTAupc2 cells carrying a PRM4-lacZ plasmid were grown in synthetic complete (SC) medium. Genes positively regulated (1):
PRM4

lacZ - wt vs TF mutant (indirect evidence; Höfken 2017, PMID 28986257). Strain THY612. Condition: wt and DELTAecm22DELTAupc2 cells carrying a PRM4-lacZ plasmid were incubated with 10 mg/ml alpha-factor for 150 min to test response to pheromone. Genes positively regulated (1):
PRM4

RT-PCR - wt vs TF mutant (indirect evidence; Serratore 2018, PMID 29263028). Strain W303 and/or S288C strains (I do not have access to the supplementary data of the article). Condition: wt, DELTAupc2 and  DELTAupc2DELTAset4 cells were grown in SC medium at 30.C, in hypoxia conditions. Genes positively regulated (1):
ERG11

RT-PCR - wt vs TF mutant (indirect evidence; Serratore 2018, PMID 29263028). Strain W303 and/or S288C strains (I do not have access to the supplementary data of the article). Condition: wt, DELTAupc2 and  DELTAupc2DELTAecm22 cells were grown in SC medium at 30.C, in hypoxia conditions. Genes positively regulated (1):
SET4

RT-PCR - wt vs TF mutant (indirect evidence; Serratore 2018, PMID 29263028). Strain W303 and/or S288C strains (I do not have access to the supplementary data of the article). Condition: wt, DELTAupc2 and  DELTAupc2DELTAecm22 cells were grown in SC medium at 30.C. Cultures were treated at an OD600: 0.2 with 56 microg/mL of ketoconazole (Sigma-Aldrich) dissolved in DMSO. Genes positively regulated (1):
SET4

RT-PCR - wt vs TF mutant (indirect evidence; Serratore 2018, PMID 29263028). Strain W303 and/or S288C strains (I do not have access to the supplementary data of the article). Condition: DELTAerg3 and  DELTAupc2DELTAerg3 cells were grown in SC medium at 30.C, in hypoxia conditions. Genes positively regulated (1):
SET4

Western blot - wt vs TF mutant (indirect evidence; Serratore 2018, PMID 29263028). Strain W303 and/or S288C strains (I do not have access to the supplementary data of the article). Condition: wt, DELTAupc2 and  DELTAupc2DELTAecm22 cells were grown in SC medium at 30.C, in hypoxia conditions. For immunoprecipitation, 60 microL of Protein-G magnetic Dynabeads were conjugated with 20 microL M2 FLAG antibody and immunoprecipitated with 2 mL of whole cell lysate for 2 hours rotating at 4.C. Genes positively regulated (1):
SET4

Western blot - wt vs TF mutant (indirect evidence; Serratore 2018, PMID 29263028). Strain W303 and/or S288C strains (I do not have access to the supplementary data of the article). Condition: wt, DELTAupc2 and  DELTAupc2DELTAecm22 cells were grown in SC medium at 30.C. Cultures were treated at an OD600: 0.2 with 56 microg/mL of ketoconazole (Sigma-Aldrich) dissolved in DMSO. For immunoprecipitation, 60 microL of Protein-G magnetic Dynabeads were conjugated with 20 microL M2 FLAG antibody and immunoprecipitated with 2 mL of whole cell lysate for 2 hours rotating at 4.C. Genes positively regulated (1):
SET4

Western blot - wt vs TF mutant (indirect evidence; Serratore 2018, PMID 29263028). Strain W303 and/or S288C strains (I do not have access to the supplementary data of the article). Condition: DELTAerg3 and  DELTAupc2DELTAerg3 cells were grown in SC medium at 30.C, in hypoxia conditions. For immunoprecipitation, 60 microL of Protein-G magnetic Dynabeads were conjugated with 20 microL M2 FLAG antibody and immunoprecipitated with 2 mL of whole cell lysate for 2 hours rotating at 4.C. Genes positively regulated (1):
SET4

RT-PCR - wt vs TF mutant (indirect evidence; Serratore 2018, PMID 29263028). Strain W303 and/or S288C strains (I do not have access to the supplementary data of the article). Condition: wt, DELTAupc2 and  DELTAupc2DELTAset4  cells were grown in SC medium at 30.C, in hypoxia conditions. Genes positively regulated (1):
ERG3

RT-PCR - wt vs TF mutant (indirect evidence; Jethmalani 2021, PMID 34625508). Strain BY4741. Condition: YPD medium, hypoxia. Genes positively regulated (3):
PAU11, PAU13, PAU21

RT-PCR - wt vs TF mutant (indirect evidence; Jordá 2021, PMID 34829190). Strain BY4741. Condition: SC medium with  100 microM BPS for 9 h (Iron Deficiency). Genes positively regulated (3):
FTR1, ARN2, FET3

BETA-galactosidase assay (indirect evidence; Jordá 2021, PMID 34829190). Strain BY4741. Condition: SC-Ura medium with  100 microM BPS for 6 h (Iron Deficiency). Genes positively regulated (1):
FET3

Microarray analysis - wt vs TF mutant (indirect evidence; Wilcox 2002, PMID 12077145). Strain W303-1A. Condition: Cells grown aerobically in YPD medium to exponential phase. Genes positively regulated (82):
PAU8, YBR090C, ARA1, RIB5, SHG1, PAU24, ARE1, HEM13, RRP1, UPC2, HXT3, TSA2, PAU10, PAU2, SPF1, TIR1, HEM14, SAH1, YER188W, PAU5, PAU11, AMS1, ERG26, SCM4, ERG25,
FHN1, ATF2, YGR201C, PAU12, PAU13, YHL026C, ERG11, NCP1, PAU14, PDR11, TIR3, STS1, PAU15, PAU1, YJL213W, DAN1, DAN4, SRL3, PAU18, HSU1, PAU17, PAU23, ERG3, THI7, HAP1,
YLR297W, PAU4, RPS10B, ADE4, YMR317W, PAU19, RIM21, ERG24, PRM1, CYB5, PAU6, PAU20, BSC6, SIL1, IZH2, TIR4, AUS1, KTR1, HES1, RBL2, FIT2, PBI1, SAR1, PRM4, RPS6A,
KTR6, TDA6, PAU7, YAR069C, SRO77, PRY1, YPR204W

Microarray analysis - wt vs TF overexpression (indirect evidence; Chua 2006, PMID 16880382). Condition: Cells grown in selective medium supplemented with 2% raffinose before induction with 2% galactose for 3 h. Genes positively regulated (185):
PAU8, YAL064W, PHO3, RAD16, ICS2, VVS1, ENP1, MAL32, PAU3, SOR2, COP1, RDI1, YDL129W, YDL038C, BSC1, GPM2, CPP3, NRG1, HEM13, BAP3, MSH6, HSP42, UPC2, CRF1, CFT1,
RSC3, HNT2, TSA2, APA2, HSP31, YDR541C, PAU10, DSF1, SIT1, PAU2, CYC7, URA3, MIG3, EDC2, ERG28, SSA4, SPI1, PAU5, PAU11, RCK1, ARI1, GPG1, TOS8, RIM8, SCM4,
ERG25, FHN1, ECL1, ERG1, ATF2, RNR4, YGR201C, SOL4, MGA1, MAL12, COS8, PAU13, DFP4, YHL042W, ARN1, WSC4, YHL026C, NEL1, FSH1, PCL5, SAE3, RTC3, YCK1, SPS100, PEX18,
OYE2, ERG9, YHR210C, PHO12, PAU14, YIL175W, YIL168W, SUC2, PRM5, POR2, SGA1, RNR3, PDR11, TIR3, PAU15, PAU1, YJL213W, ROQ1, SET4, RNR2, MNN14, DAL5, PAU16, PIR3, PHD1,
YSR3, UBP11, PAU18, AQY2, PAU17, SSA2, PAU23, SUL2, AHP1, TFS1, THI7, YLR297W, PAU4, YML131W, YML083C, CAT2, ERG6, ARP9, SUB1, AVO2, PDL32, PGM2, MSS11, ALD3, DDR48,
YMR196W, HOR7, SNO4, PRM1, YNL234W, YNL195C, YNL194C, YNL193W, AQR1, ARK1, YNR014W, BIO3, FRE4, PUL3, YNR071C, HXT17, MAN2, AIF1, PAU6, PAU20, IMA2, GRE2, PHM7, YOL075C, TIR4,
AUS1, CIN5, HMS1, PNS1, DCS2, SPR1, THI72, WTM1, HES1, PDR10, GDS1, FIT2, FIT3, FDH1, YOR389W, HSP33, PAU21, PAU22, HSP32, YPL278C, PBI1, AFT2, GUP2, OYE3, GLR1,
YPL088W, SUE1, YPR196W, PAU7, MST28, PHO11, MOH1, YBL029W, YRO2, HSP26

Microarray analysis - wt vs TF overexpression (indirect evidence; Chua 2006, PMID 16880382). Condition: Cells grown in selective medium supplemented with 2% raffinose before induction with 2% galactose for 3 h. Genes negatively regulated (65):
AMN1, MIC12, OST4, HO, UGA3, COX9, PSA1, MCD1, SWI5, KGD2, HTB1, HTA1, PIB1, IPK1, TIM11, YHP1, PET117, RNR1, YGK1, PYC1, SCW11, MSB2, MUP1, MRPL25, COX23,
SPO16, SSP1, AIM20, INO1, CYC1, NFG1, RAX2, CTS1, SUR7, AIM34, CLN1, TOS6, PCL1, NCE103, HHT2, HHF2, SAM50, YNL018C, NRM1, FRE7, NDJ1, ARG1, CSI2, SRL1, SFG1,
MSC6, CIN2, SVS1, COX11, HHO1, SUR1, YME1, RPL11A, HDA3, MRP21, HTA2, HTB2, HHF1, HHT1, BAP2

Microarray analysis - WT vs TF Deletion (indirect evidence; Reimand 2010, PMID 20385592). Strain BY4741; S288C; R1158. Condition: Standard YPD conditions Dataset ewxtracted from The Longhorn Array Database (LAD). Transcription factor gene deletion. Genes negatively regulated (32):
PHO5, SIF2, HSL7, CIT2, SRD1, SNT1, RAD34, PHO8, HXT10, ERG25, YHR095W, PTH1, PHO12, TMA108, DJP1, YJL182C, RRP14, YLR232W, VPS9, ERV25, ESC1, FRE4, AIM39, DIP5, PHO11,
MRX3, FUR4, PRP6, AKL1, SIP4, NET1, YFL013W-A

Microarray analysis - WT vs TF Deletion (indirect evidence; Reimand 2010, PMID 20385592). Strain BY4741; S288C; R1158. Condition: Standard YPD conditions Dataset ewxtracted from The Longhorn Array Database (LAD). Transcription factor gene deletion. Genes positively regulated (42):
GPX2, HMO1, UPC2, TIR1, MRX1, TMT1, YFR006W, YGR176W, ATF2, TIM13, ERG20, ADD66, YKL153W, RHO4, ICT1, ERG27, YLR101C, YLR269C, YLR294C, YLR366W, ABF2, ERG29, ADD37, ERG2, ERG8,
ABZ2, MRPS18, TOS6, ARC35, POP2, YOL150C, TIR2, HIR2, WHI2, HIS3, FSH3, MUM3, MCH5, YPL245W, RPL7B, SWI1, POP8
